Serotonin
Organism: Homo sapiens

Receptors in cell-cell communication lists:
DRD1 (Dopamine receptor D1): listed by MEBOCOST, MetaLinksDB; metabolite receptor; metabolite activation
DRD5 (Dopamine receptor D5): listed by MEBOCOST, MetaLinksDB; metabolite receptor; metabolite activation; metabolite binding; score 939
HTR1A (5-hydroxytryptamine receptor 1A): listed by MEBOCOST, MetaLinksDB; metabolite receptor; metabolite activation; metabolite binding; score 999; PMID 16251523
HTR1B (5-hydroxytryptamine receptor 1B): listed by MEBOCOST, MetaLinksDB; metabolite receptor; metabolite activation; metabolite binding; score 998; PMID 28555718, 29860743, 23964727, 24074042
HTR1D (5-hydroxytryptamine receptor 1D): listed by MEBOCOST, MetaLinksDB; metabolite receptor; metabolite activation; PMID 20581837
HTR1E (5-hydroxytryptamine receptor 1E): listed by MEBOCOST, MetaLinksDB; metabolite receptor; metabolite activation; metabolite binding; score 987
HTR1F (5-hydroxytryptamine receptor 1F): listed by MEBOCOST, MetaLinksDB; metabolite receptor; metabolite activation; metabolite binding; score 985
HTR2A (5-hydroxytryptamine receptor 2A): listed by MEBOCOST, MetaLinksDB; metabolite receptor; metabolite activation; PMID 20521326, 32857933, 16251523, 27959337, 27024926, 32615731
HTR2B (5-hydroxytryptamine receptor 2B): listed by MEBOCOST, MetaLinksDB; metabolite receptor; metabolite activation; metabolite binding; score 997; PMID 20581837, 34618686
HTR2C (5-hydroxytryptamine receptor 2C): listed by MEBOCOST, MetaLinksDB; metabolite receptor; metabolite activation; metabolite binding; score 998; PMID 27681143
HTR3A (5-hydroxytryptamine receptor 3A): listed by MEBOCOST, MetaLinksDB; metabolite receptor; metabolite activation; PMID 31342534, 30695556
HTR3B (5-hydroxytryptamine receptor 3B): listed by MEBOCOST, MetaLinksDB; metabolite receptor; metabolite activation; PMID 23183509
HTR4 (5-hydroxytryptamine receptor 4): listed by MEBOCOST, MetaLinksDB; metabolite receptor; metabolite activation; metabolite binding; score 990; PMID 30695556
HTR5A (5-hydroxytryptamine receptor 5A): listed by MEBOCOST, MetaLinksDB; metabolite receptor; metabolite activation; metabolite binding; score 973
HTR6 (5-hydroxytryptamine receptor 6): listed by MEBOCOST, MetaLinksDB; metabolite receptor; metabolite activation; metabolite binding; score 987; PMID 18256283
HTR7 (5-hydroxytryptamine receptor 7): listed by MEBOCOST, MetaLinksDB; metabolite receptor; metabolite activation; metabolite binding; score 999
SLC6A4 (Sodium-dependent serotonin transporter): listed by MEBOCOST, MetaLinksDB; metabolite transporter; metabolite activation; PMID 33868590, 31342534, 16251523, 25012842
ACKR3 (Atypical chemokine receptor 3): listed by MetaLinksDB; metabolite binding; score 928
ADORA1 (Adenosine receptor A1): listed by MetaLinksDB; metabolite binding; score 928
ADORA2A (Adenosine receptor A2a): listed by MetaLinksDB; metabolite binding; score 928
ADORA2B (Adenosine receptor A2b): listed by MetaLinksDB; metabolite binding; score 928
ADRA1A (Alpha-1A adrenergic receptor): listed by MetaLinksDB; metabolite binding; score 934
ADRA1B (Alpha-1B adrenergic receptor): listed by MetaLinksDB; metabolite binding; score 928
ADRA1D (Alpha-1D adrenergic receptor): listed by MetaLinksDB; metabolite binding; score 928
ADRA2A (Alpha-2A adrenergic receptor): listed by MetaLinksDB; metabolite binding; score 937
ADRA2C (Alpha-2C adrenergic receptor): listed by MetaLinksDB; metabolite binding; score 934
ADRB1 (Beta-1 adrenergic receptor): listed by MetaLinksDB; metabolite binding; score 928
ADRB2 (Beta-2 adrenergic receptor): listed by MetaLinksDB; metabolite binding; score 928
ADRB3 (Beta-3 adrenergic receptor): listed by MetaLinksDB; metabolite binding; score 928
AGTR1 (Type-1 angiotensin II receptor): listed by MetaLinksDB; metabolite binding; score 928
AGTR2 (Type-2 angiotensin II receptor): listed by MetaLinksDB; metabolite binding; score 928
APLNR (Apelin receptor): listed by MetaLinksDB; metabolite binding; score 928
AVPR1A (Vasopressin V1a receptor): listed by MetaLinksDB; metabolite binding; score 928
AVPR1B (Vasopressin V1b receptor): listed by MetaLinksDB; metabolite binding; score 310
AVPR2 (Vasopressin V2 receptor): listed by MetaLinksDB; metabolite binding; score 928
BDKRB1 (B1 bradykinin receptor): listed by MetaLinksDB; metabolite binding; score 928
BRS3 (Bombesin receptor subtype-3): listed by MetaLinksDB; metabolite binding; score 310
CCKAR (Cholecystokinin receptor type A): listed by MetaLinksDB; metabolite binding; score 928
CCKBR (Gastrin/cholecystokinin type B receptor): listed by MetaLinksDB; metabolite binding; score 928
CCR1 (C-C chemokine receptor type 1): listed by MetaLinksDB; metabolite binding; score 928
CCR3 (C-C chemokine receptor type 3): listed by MetaLinksDB; metabolite binding; score 928
CCR4 (C-C chemokine receptor type 4): listed by MetaLinksDB; metabolite binding; score 928
CCR5 (C-C chemokine receptor type 5): listed by MetaLinksDB; metabolite binding; score 928
CCR9 (C-C chemokine receptor type 9): listed by MetaLinksDB; metabolite binding; score 928
CFTR (Cystic fibrosis transmembrane conductance regulator): listed by MetaLinksDB; metabolite activation; score 700
CNR1 (Cannabinoid receptor 1): listed by MetaLinksDB; metabolite binding; score 937
CNR2 (Cannabinoid receptor 2): listed by MetaLinksDB; metabolite binding; score 928
CXCR4 (C-X-C chemokine receptor type 4): listed by MetaLinksDB; metabolite binding; score 928
CXCR6 (C-X-C chemokine receptor type 6): listed by MetaLinksDB; metabolite binding; score 928
CYSLTR1 (Cysteinyl leukotriene receptor 1): listed by MetaLinksDB; metabolite activation
DRD2 (Dopamine receptor D2): listed by MetaLinksDB; metabolite activation; metabolite binding; score 989
DRD3 (Dopamine receptor D3): listed by MetaLinksDB; metabolite activation; metabolite binding; score 964
DRD4 (Dopamine receptor D4): listed by MetaLinksDB; metabolite activation; metabolite binding; score 950
EDNRA (Endothelin-1 receptor): listed by MetaLinksDB; metabolite binding; score 928
EDNRB (Endothelin receptor type B): listed by MetaLinksDB; metabolite binding; score 928
FFAR4 (Free fatty acid receptor 4): listed by MetaLinksDB; metabolite binding; score 373
GALR1 (Galanin receptor type 1): listed by MetaLinksDB; metabolite binding; score 928
GALR2 (Galanin receptor type 2): listed by MetaLinksDB; metabolite binding; score 928
GALR3 (Galanin receptor type 3): listed by MetaLinksDB; metabolite binding; score 928
GHSR (Growth hormone secretagogue receptor type 1): listed by MetaLinksDB; metabolite binding; score 928
GNRHR (Gonadotropin-releasing hormone receptor): listed by MetaLinksDB; metabolite binding; score 928
GPR119 (Glucose-dependent insulinotropic receptor): listed by MetaLinksDB; metabolite binding; score 393
GPR12 (G protein-coupled receptor 12): listed by MetaLinksDB; metabolite binding; score 310
GPR135 (G protein-coupled receptor 135): listed by MetaLinksDB; metabolite binding; score 310
GPR139 (Probable G protein-coupled receptor 139): listed by MetaLinksDB; metabolite binding; score 310
GPR142 (G protein-coupled receptor 142): listed by MetaLinksDB; metabolite binding; score 310
GPR148 (Probable G protein-coupled receptor 148): listed by MetaLinksDB; metabolite binding; score 310
GPR150 (Probable G protein-coupled receptor 150): listed by MetaLinksDB; metabolite binding; score 310
GPR151 (G protein-coupled receptor 151): listed by MetaLinksDB; metabolite binding; score 310
GPR173 (Probable G protein-coupled receptor 173): listed by MetaLinksDB; metabolite binding; score 310
GPR176 (G protein-coupled receptor 176): listed by MetaLinksDB; metabolite binding; score 310
GPR19 (Probable G protein-coupled receptor 19): listed by MetaLinksDB; metabolite binding; score 310
GPR22 (G protein-coupled receptor 22): listed by MetaLinksDB; metabolite binding; score 310
GPR26 (G protein-coupled receptor 26): listed by MetaLinksDB; metabolite binding; score 310
GPR27 (Probable G protein-coupled receptor 27): listed by MetaLinksDB; metabolite binding; score 310
GPR3 (G protein-coupled receptor 3): listed by MetaLinksDB; metabolite binding; score 310
GPR37 (Prosaposin receptor GPR37): listed by MetaLinksDB; metabolite binding; score 310
GPR37L1 (G protein-coupled receptor 37-like 1): listed by MetaLinksDB; metabolite binding; score 310
GPR39 (G protein-coupled receptor 39): listed by MetaLinksDB; metabolite binding; score 373
GPR45 (Probable G protein-coupled receptor 45): listed by MetaLinksDB; metabolite binding; score 310
GPR52 (G protein-coupled receptor 52): listed by MetaLinksDB; metabolite binding; score 310
GPR6 (G protein-coupled receptor 6): listed by MetaLinksDB; metabolite binding; score 310
GPR61 (G protein-coupled receptor 61): listed by MetaLinksDB; metabolite binding; score 310
GPR62 (G protein-coupled receptor 62): listed by MetaLinksDB; metabolite binding; score 367
GPR63 (Probable G protein-coupled receptor 63): listed by MetaLinksDB; metabolite binding; score 310
GPR65 (G protein-coupled receptor 65): listed by MetaLinksDB; metabolite binding; score 928
GPR78 (G protein-coupled receptor 78): listed by MetaLinksDB; metabolite binding; score 310
GPR83 (G protein-coupled receptor 83): listed by MetaLinksDB; metabolite binding; score 310
GPR84 (G protein-coupled receptor 84): listed by MetaLinksDB; metabolite binding; score 310
GPR85 (Probable G protein-coupled receptor 85): listed by MetaLinksDB; metabolite binding; score 310
GPR88 (G protein-coupled receptor 88): listed by MetaLinksDB; metabolite binding; score 310
GRPR (Gastrin-releasing peptide receptor): listed by MetaLinksDB; metabolite binding; score 928
HCRTR1 (Orexin/Hypocretin receptor type 1): listed by MetaLinksDB; metabolite binding; score 928
HCRTR2 (Orexin receptor type 2): listed by MetaLinksDB; metabolite binding; score 928
HRH2 (Histamine H2 receptor): listed by MetaLinksDB; metabolite binding; score 936
HRH3 (Histamine H3 receptor): listed by MetaLinksDB; metabolite binding; score 928
HRH4 (Histamine H4 receptor): listed by MetaLinksDB; metabolite binding; score 928
HTR3C (5-hydroxytryptamine receptor 3C): listed by MEBOCOST; metabolite receptor
HTR3D (5-hydroxytryptamine receptor 3D): listed by MEBOCOST; metabolite receptor
HTR3E (5-hydroxytryptamine receptor 3E): listed by MEBOCOST; metabolite receptor
KISS1R (KiSS-1 receptor): listed by MetaLinksDB; metabolite binding; score 928
LPAR1 (Lysophosphatidic acid receptor 1): listed by MetaLinksDB; metabolite binding; score 928
LPAR2 (Lysophosphatidic acid receptor 2): listed by MetaLinksDB; metabolite binding; score 928
LPAR3 (Lysophosphatidic acid receptor 3): listed by MetaLinksDB; metabolite binding; score 928
LTB4R (Leukotriene B4 receptor 1): listed by MetaLinksDB; metabolite binding; score 928
LTB4R2 (Leukotriene B4 receptor 2): listed by MetaLinksDB; metabolite binding; score 928
MC1R (Melanocyte-stimulating hormone receptor): listed by MetaLinksDB; metabolite binding; score 935
MC2R (Adrenocorticotropic hormone receptor): listed by MetaLinksDB; metabolite binding; score 928
MC3R (Melanocortin receptor 3): listed by MetaLinksDB; metabolite binding; score 928
MC4R (Melanocortin receptor 4): listed by MetaLinksDB; metabolite binding; score 928
MC5R (Melanocortin receptor 5): listed by MetaLinksDB; metabolite binding; score 928
MCHR1 (Melanin-concentrating hormone receptor 1): listed by MetaLinksDB; metabolite binding; score 936
MCHR2 (Melanin-concentrating hormone receptor 2): listed by MetaLinksDB; metabolite binding; score 928
MLNR (Motilin receptor): listed by MetaLinksDB; metabolite binding; score 928
NMBR (Neuromedin-B receptor): listed by MetaLinksDB; metabolite binding; score 928
NMUR1 (Neuromedin-U receptor 1): listed by MetaLinksDB; metabolite binding; score 928
NMUR2 (Neuromedin-U receptor 2): listed by MetaLinksDB; metabolite binding; score 928
NPBWR2 (Neuropeptides B/W receptor type 2): listed by MetaLinksDB; metabolite binding; score 934
NPFFR1 (Neuropeptide FF receptor 1): listed by MetaLinksDB; metabolite binding; score 928
NPFFR2 (Neuropeptide FF receptor 2): listed by MetaLinksDB; metabolite binding; score 928
NPSR1 (Neuropeptide S receptor): listed by MetaLinksDB; metabolite binding; score 928
NPY1R (Neuropeptide Y receptor type 1): listed by MetaLinksDB; metabolite binding; score 928
NPY2R (Neuropeptide Y receptor type 2): listed by MetaLinksDB; metabolite binding; score 928
NPY4R (Neuropeptide Y receptor type 4): listed by MetaLinksDB; metabolite binding; score 928
NPY5R (Neuropeptide Y receptor type 5): listed by MetaLinksDB; metabolite binding; score 928
NTSR1 (Neurotensin receptor type 1): listed by MetaLinksDB; metabolite binding; score 938
NTSR2 (Neurotensin receptor type 2): listed by MetaLinksDB; metabolite binding; score 938
OPN1LW (Long-wave-sensitive opsin 1): listed by MetaLinksDB; metabolite binding; score 310
OPN1SW (Short-wave-sensitive opsin 1): listed by MetaLinksDB; metabolite binding; score 310
OPN3 (Opsin-3): listed by MetaLinksDB; metabolite binding; score 310
OPN4 (Melanopsin): listed by MetaLinksDB; metabolite binding; score 936
OPN5 (Opsin-5): listed by MetaLinksDB; metabolite binding; score 360
OPRD1 (Delta-type opioid receptor): listed by MetaLinksDB; metabolite binding; score 940
OPRK1 (Kappa-type opioid receptor): listed by MetaLinksDB; metabolite binding; score 928
OPRL1 (Nociceptin receptor): listed by MetaLinksDB; metabolite binding; score 928
OPRM1 (Mu-type opioid receptor): listed by MetaLinksDB; metabolite binding; score 948
OXTR (Oxytocin receptor): listed by MetaLinksDB; metabolite binding; score 928
PPARG (Peroxisome proliferator-activated receptor gamma): listed by MetaLinksDB; metabolite binding; score 938
PRLHR (Prolactin-releasing peptide receptor): listed by MetaLinksDB; metabolite binding; score 310
PROKR1 (Prokineticin receptor 1): listed by MetaLinksDB; metabolite binding; score 928
PROKR2 (Prokineticin receptor 2): listed by MetaLinksDB; metabolite binding; score 928
PTGDR (Prostaglandin D2 receptor): listed by MetaLinksDB; metabolite binding; score 928
PTGER1 (Prostaglandin E2 receptor EP1 subtype): listed by MetaLinksDB; metabolite binding; score 928
PTGER2 (Prostaglandin E2 receptor EP2 subtype): listed by MetaLinksDB; metabolite binding; score 928
PTGER3 (Prostaglandin E2 receptor EP3 subtype): listed by MetaLinksDB; metabolite binding; score 928
PTGER4 (Prostaglandin E2 receptor EP4 subtype): listed by MetaLinksDB; metabolite binding; score 928
PTGFR (Prostaglandin F2-alpha receptor): listed by MetaLinksDB; metabolite binding; score 928
PTGIR (Prostacyclin receptor): listed by MetaLinksDB; metabolite binding; score 928
QRFPR (Pyroglutamylated RF-amide peptide receptor): listed by MetaLinksDB; metabolite binding; score 928
RHO (Rhodopsin): listed by MetaLinksDB; metabolite binding; score 375
RXFP3 (Relaxin-3 receptor 1): listed by MetaLinksDB; metabolite binding; score 928
RXFP4 (Relaxin-3 receptor 2): listed by MetaLinksDB; metabolite binding; score 928
SLC22A1 (Solute carrier family 22 member 1): listed by MEBOCOST; metabolite transporter
SLC22A2 (Solute carrier family 22 member 2): listed by MEBOCOST; metabolite transporter
SLC36A1 (Proton-coupled amino acid transporter 1): listed by MetaLinksDB; metabolite inhibition
SSTR1 (Somatostatin receptor type 1): listed by MetaLinksDB; metabolite binding; score 928
SSTR2 (Somatostatin receptor type 2): listed by MetaLinksDB; metabolite binding; score 928
SSTR4 (Somatostatin receptor type 4): listed by MetaLinksDB; metabolite binding; score 928
SSTR5 (Somatostatin receptor type 5): listed by MetaLinksDB; metabolite binding; score 928
TAAR1 (Trace amine-associated receptor 1): listed by MetaLinksDB; metabolite binding; score 933
TAAR2 (Trace amine-associated receptor 2): listed by MetaLinksDB; metabolite binding; score 310
TAAR5 (Trace amine-associated receptor 5): listed by MetaLinksDB; metabolite binding; score 310
TAAR6 (Trace amine-associated receptor 6): listed by MetaLinksDB; metabolite binding; score 310
TAAR8 (Trace amine-associated receptor 8): listed by MetaLinksDB; metabolite binding; score 310
TBXA2R (Thromboxane A2 receptor): listed by MetaLinksDB; metabolite binding; score 956
TRHR (Thyrotropin-releasing hormone receptor): listed by MetaLinksDB; metabolite binding; score 928
TRPC6 (Short transient receptor potential channel 6): listed by MEBOCOST; metabolite receptor; PMID 24259679
UTS2R (Urotensin-2 receptor): listed by MetaLinksDB; metabolite binding; score 928